PILRB (paired immunoglobin-like type 2 receptor beta)
Signalling relations curated in SPIKE. Organism: Homo sapiens.

- Interacts with: ABHD16A (Y2H) [PMID 14667819, 17145710]; PTPN6 [PMID 11812650]; PTPN11 [PMID 11812650]